A biosynthetic gene cluster
Organism: Streptomyces variabilis (NCBI taxon 67372)
Biosynthetic class: NRPS, Type I; PKS
Locus: KT362050.1
Annotation: completeness unknown, quality questionable, entry retired (Low quality entry).

This cluster makes svaricin (MIBiG BGC0001382).

Compounds
svaricin